Pathway: ubiquinone biosynthesis
Organism: Zygosaccharomyces rouxii (Yeast) (Saccharomyces rouxii)

Class: Cofactor biosynthesis

Member: Ubiquinone biosynthesis protein COQ4, mitochondrial, gene COQ4 (ZYRO0C04576g), UniProt C5DT13, EC 4.1.1.130
  a 4-hydroxy-3-methoxy-5-(all-trans-polyprenyl)benzoate + H(+) = a 2-methoxy-6-(all-trans-polyprenyl)phenol + CO2 [RHEA:81179]
  Cofactors: Zn(2+)
  Location: Mitochondrion inner membrane; Peripheral membrane protein; Matrix side
  Function: Lyase that catalyzes the C1-decarboxylation of 4-hydroxy-3-methoxy-5-(all-trans-polyprenyl)benzoic acid into 2-methoxy-6-(all-trans-polyprenyl)phenol during ubiquinone biosynthesis.
  Evidence for the pathway: by sequence model
